# Olfactory receptors, family 5
Organism: Homo sapiens
Source: HGNC, mainclass

Members (51):
OR5A1, OR5A2, OR5AC1, OR5AC2, OR5AK2, OR5AK3P, OR5AL1, OR5AN1, OR5AP2, OR5AR1, OR5AS1, OR5AU1, OR5B12, OR5B17, OR5B2, OR5B21, OR5B3, OR5C1, OR5D13, OR5D14, OR5D16, OR5D18, OR5F1, OR5G3, OR5H1, OR5H14, OR5H15, OR5H2, OR5H6, OR5H8, OR5I1, OR5J2, OR5K1, OR5K2, OR5K3, OR5K4, OR5L1, OR5L2, OR5M1, OR5M10, OR5M11, OR5M3, OR5M8, OR5M9, OR5P2, OR5P3, OR5T1, OR5T2, OR5T3, OR5V1
OR5W2